Source: MetaCyc pathway diagram

Processes:
1. coenzyme B + methyl-CoM <=> CoB-CoM heterodisulfide + methane
   catalysed by: methyl-coenzyme M reductase (McrA, McrB, McrG); methyl-CoM reductase (McrB, McrA, McrG); MCR I (McrA, McrG, McrB) (needs or is activated by oxidized coenzyme F430, ATP, titanium (III) citrate) (inhibited by N-8-mercaptooctanoylthreonine phosphate, 2-bromoethanesulfonate, 3-bromopropanesulfonate, 4-bromobutanesulfonate, N-6-mercaptohexanoylthreonine phosphate, 2-azidoethanesulfonate); MCR II (MrtA, MrtG, MrtB)

This is the pathway methyl-coenzyme M reduction to methane

Identifier: METHFORM-PWY
